Meningococcal infection
KEGG disease H00314
Category: Bacterial infectious disease

Neisseria meningitidis is a gram-negative bacterial pathogen that specifically infects humans. It is a frequent asymptomatic colonizer of the human upper respiratory tract, and most adults are resistant to infection through acquired immunity. In susceptible individuals, it causes meningococcal meningitis and severe septicemia.

Pathogens:
  Neisseria meningitidis serogroup A
  Neisseria meningitidis serogroup B
  Neisseria meningitidis serogroup C

Drugs:
  Penicillin G potassium
  Sulfadiazine

Classification:
  Human diseases in ICD-11 classification > 01 Certain infectious or parasitic diseases > Other bacterial diseases > 1C1C  Meningococcal disease
  Genome-based classification of infectious diseases > Bacterial infections > Infections caused by beta proteobacteria
  Infectious diseases by law in Japan [br08406.html]

Comment:
  Antibiotic resistance in N. meningitidis ash been reported.

Cross-references:
  ICD-11: 1C1C
  MeSH: D008589

References:
  Virji M. Pathogenic neisseriae: surface modulation, pathogenesis and infection control. Nat Rev Microbiol 7:274-86 (2009) doi:10.1038/nrmicro2097
  Foster C and Nadel S. New therapies and vaccines for bacterial meningitis. Expert Opin Investig Drugs 11:1051-60 (2002) doi:10.1517/13543784.11.8.1051
  Safadi MA and McIntosh ED. Epidemiology and prevention of meningococcal disease: a critical appraisal of vaccine policies. Expert Rev Vaccines 10:1717-30 (2011) doi:10.1586/erv.11.159
  Yogev R and Tan T. Meningococcal disease: the advances and challenges of meningococcal disease prevention. Hum Vaccin 7:828-37 (2011) doi:10.4161/hv.7.8.16270
